ATF-2 is a nuclear target of p38/Jun N-terminal protein kinase (JNK)
Inheritance and memory of stress-induced epigenome change: roles played by the ATF-2 family of transcription factors. Ki-Hyeon Seong, et al. Genes Cells. 2012 Apr;17(4):249-263. PMC3444692, Figure 2

ATF-2 is a nuclear target of p38/Jun N-terminal protein kinase (JNK). (A) Domain structure of ATF-2. ATF-2 contains a B-ZIP-type DNA-binding domain and a transactivation domain, which consists of a metal finger structure and SAPK phosphorylation sites. (B) ATF-2 is activated by SAPKs in response to various stresses, including inflammatory cytokines, environmental stresses, and DNA damage. These stresses induce the phosphorylation of ATF-2 via SAPKs, which then activates the transcription of target genes. DNA double-strand breaks induce the phosphorylation of ATF-2 via ATM, which then participates in DNA repair. (C) Role of ATF-2 in the bone morphogenetic protein (BMP)/TGF-β signaling pathway. ATF-2 is phosphorylated via the TAK1-p38 pathway in response to BMP/TGF-β, although BMP/TGF-β induces the phosphorylation of Smad1 or Smad3, which leads to the nuclear entry of the Smad1/4 or Smad3/4 complex. In the nucleus, ATF-2 interacts with the Smad complex and synergistically activates transcription.

Candidate Homo sapiens genes, from OCR of the figure and alias matching: ATM, ATF2, IL1B, SMAD4, SMAD1, SMAD3
